MNXR159795: Nonaprenyl diphosphate transport between mitochonria and plastid

Reaction: All-trans-Nonaprenyl diphosphate (MNXM1093442) [side 1] = All-trans-Nonaprenyl diphosphate (MNXM1093442) [side 2]
Mass and charge balanced. Transport between compartments.

The same reaction in each source database:
- BiGG NPDPt_h (Nonaprenyl diphosphate transport between mitochonria and plastid): All-trans-Nonaprenyl diphosphate [chloroplast] = All-trans-Nonaprenyl diphosphate [mitochondrion]
